# Vutrisiran
KEGG drug group DG03127

[Members]
  D11917  Vutrisiran (USAN/INN)
  D11916  Vutrisiran sodium (JAN)  <JP/US>

[Comment]
  ATC code: N07XX18
